Text mining of the figure suggests these Homo sapiens genes: DDB1, CETN2, ERCC1, DDB2, RPA2, RPA3, XPC, RPA1

Caption: Overview of the NER pathway. (A) GG–NER pathway. Recognition of a platinum lesion triggers the XPC–Rad23B–Cen2 complex assembly at the site of damage. RPA and XPA are recruited, along with TFIIH to unwind the duplex and to keep the strands separated. The nucleases XPG and XPF-ERCC1 cleave the damaged strand 5′ and 3′ of the damage, releasing a ∼34 nt fragment of DNA. Subsequent fill-in of the resulting gap requires DNA polymerase, which re-synthesizes the excised sequence and DNA ligase I or III seals the nick between the newly synthesized DNA and the 5′ phosphate left behind after cleavage. (B) TC-NER pathway. Upon encountering a DNA lesion during transcription of a gene, RNAP II stalls, allowing for repair of the lesion to occur. This response is, in part, mediated by the transcription repair factors, CSA and CSB, which bypass the need for the GG-NER recognition factors. CSA and CSB recruit TFIIH to the site of damage, and the process proceeds in the same manner as for the GG-NER pathway. (To see this illustration in color the reader is referred to the web version of this article at www.liebertonline.com/ars).
Paper: Interrogation of Nucleotide Excision Repair Capacity: Impact on Platinum-Based Cancer Therapy. Jennifer N. Earley, et al. Antioxid Redox Signal. 2011 Jun 15;14(12):2465-2477. PMC3096502, F2
Pathway figure: Overview of the NER pathway
